Chlormerodrin Hg-197 Drug Metabolism (PW132179)

Organism: Homo sapiens
Category: Metabolic

Proteins
Solute carrier organic anion transporter family member 1B1 (SLCO1B1, Q9Y6L6)

Compounds and other labels in the diagram
Chlormerodrin; Liver

Description
Chlormerodrin Hg-197 is a drug that is not metabolized by the human body as determined by current research and biotransformer analysis. Chlormerodrin Hg-197 passes through the liver and is then excreted from the body mainly through the kidney.

References
PMID 29126136